MetaCyc pathway: sophoraflavanone G biosynthesis

6 reactions in ModelSEED biochemistry, ordered through shared intermediates.

1. rxn14264 | dimethylallyl-diphosphate:naringenin 8-dimethylallyltransferase | DMAPP + Naringenin => PPi + Flavaprenin | EC 2.5.1.70
2. rxn14186 | sophoraflavanone-B,NADPH:oxygen oxidoreductase (2'-hydroxylating) | NADPH + O2 + H+ + Flavaprenin => H2O + NADP + Leachianone G | EC 1.14.13.103
3. rxn14090 | dimethylallyl-diphosphate:leachianone-G 2''-dimethylallyltransferase | DMAPP + Leachianone G => PPi + Sophoraflavanone G | EC 2.5.1.71
4. rxn17068 | 8-dimethylallylnaringenin 2'-hydroxylase | O2 + H+ + Flavaprenin + NADH-P-OR-NOP <=> H2O + Leachianone G + NAD-P-OR-NOP | EC 1.14.13.103
5. rxn35615 | 8-dimethylallylnaringenin 2'-hydroxylase | NADH + O2 + H+ + Flavaprenin => H2O + NAD + Leachianone G | EC 1.14.13.103
6. rxn48374 | unnamed reaction | O2 + Flavaprenin + Reduced flavin <=> H2O + H+ + Flavin + Leachianone G | EC 1.14.14.142

Classes: Prenylflavonoid Biosynthesis; Flavonoid Biosynthesis; Phenylpropanoid Derivative Biosynthesis; Secondary Metabolite Biosynthesis